L-leucine biosynthesis in Candida glabrata (strain ATCC 2001 / BCRC 20586 / JCM 3761 / NBRC 0622 / NRRL Y-65 / CBS 138) (Yeast) (Nakaseomyces glabratus)

Class: Amino-acid biosynthesis

Sub-pathway: L-leucine from 3-methyl-2-oxobutanoate
Step 3 of 4: 3-isopropylmalate dehydrogenase, gene LEU2 (CAGL0H03795g), UniProt O14429, EC 1.1.1.85
  (2R,3S)-3-isopropylmalate + NAD(+) = 4-methyl-2-oxopentanoate + CO2 + NADH [RHEA:32271]
  Cofactors: Mg(2+), Mn(2+)
  Location: Cytoplasm
  Function: Catalyzes the oxidation of 3-carboxy-2-hydroxy-4-methylpentanoate (3-isopropylmalate) to 3-carboxy-4-methyl-2-oxopentanoate. The product decarboxylates to 4-methyl-2 oxopentanoate.
